(GlcA)5 (GlcNAc)4
KEGG glycan G02863

Properties:
Mass: 1711.4
Composition: (GlcA)5 (GlcNAc)4

Cross-references:
CCSD
GlyTouCan: G10247SJ
JCGGDB: JCGG-STR009795
